# acyl-CoA:acetate CoA-transferase
KEGG reaction R00393

Equation
Acyl-CoA + Acetate <=> Fatty acid anion + Acetyl-CoA

Compounds
Acetyl-CoA (C00024, C23H38N7O17P3S)
Acetate (C00033, C2H4O2)
Acyl-CoA (C00040, C22H35N7O17P3SR)
Fatty acid anion (C02403, CO2R)

Substrate-product pairs
Acetyl-CoA / Acetate (RC00012)
Acyl-CoA / Fatty acid anion (RC00281)

Enzymes
acetate CoA-transferase (EC 2.8.3.8)

Cross-references
RHEA: 13384
